Reaction: NAD+ + 2-(Toluene-4-sulfonyl)-2H-benzo[d][1,2,3]diazaborinin-1-ol + EnvM <-> Enzyme-Ligand-Inhibitor complex (SABIO-RK)
MetaNetX Reaction: MNXR172746